Citric Acid Cycle (PW000952)

Organism: Saccharomyces cerevisiae S288C
Source: YMDB

Proteins:
2-oxoglutarate dehydrogenase-like, mitochondrial (ogdhl, Q68EW0); Succinate dehydrogenase [ubiquinone] cytochrome b small subunit A, mitochondrial (sdhd-a, Q6AZR3); Iron-responsive element-binding protein 2 (ireb2, Q6NTP2); Succinate dehydrogenase [ubiquinone] flavoprotein subunit B, mitochondrial (sdha-b, Q801S2)

Metabolites:
Isocitric acid; Coenzyme A; Citric acid; Fumaric acid; Adenosine triphosphate; NAD; NADH; Oxoglutaric acid; Pyruvic acid; Oxalacetic acid; Guanosine diphosphate; (S)-Malic acid; Biotin; FAD; Acetyl-CoA; Succinic acid; Thiamine pyrophosphate; Succinyl-CoA; GTP; FADH2; cis-aconitic acid; lipoamide; hydron; water; ubiquinol; phosphate; Carbon dioxide; ADP; (S)-malate(2-); thiamine(1+) diphosphate(1-); Magnesium; Manganese; Hydrogen carbonate; Coenzyme Q10; QH(2); 4Fe-4S

Reactions of these enzymes among the pathway's metabolites:
1. Citric acid <=> cis-Aconitic acid + Water; enzyme: Iron-responsive element-binding protein 2 (ireb2)
2. cis-Aconitic acid + Water <=> Isocitric acid; enzyme: Iron-responsive element-binding protein 2 (ireb2)